Roles of sclerostin, Lrp4 and Wls in Wnt/Beta-catenin signals in osteoblasts
Regulation of bone metabolism by Wnt signals. Yasuhiro Kobayashi, et al. J Biochem. 2016 Apr;159(4):387-392. PMC4885935, Fig. 1

Roles of sclerostin, Lrp4 and Wls in Wnt/β-catenin signals in osteoblasts. Wnt binds the receptor complex of Lrp5/6 and Frizzled and then activates Wnt/β-catenin signals. Osteoprotegerin is a target gene of this signalling pathway. Sclerostin secreted from osteocytes binds Lrp4 and Lrp5/6 to inhibit Wnt/β-catenin signals. Wls is involved in the secretion of Wnt ligands.

Possible Homo sapiens genes, matched automatically to the figure's text: LRP4, LRP5, LRP6, APC, CTNNB1
